A KEGG ortholog group

[Functional classification]
- KEGG Orthology (KO) > Brite Hierarchies > Protein families: metabolism > Protein phosphatases and associated proteins
- KEGG Orthology (KO) > Brite Hierarchies > Protein families: genetic information processing > Transcription machinery
- Protein phosphatases and associated proteins > Protein serine/threonine phosphatases > Phosphoprotein phosphatases (PPPs) > Protein phosphatase-1 > PP1-interacting proteins (PIPs)
- Transcription machinery > Eukaryotic type > RNA polymerase II system > Other transcription-related factors > Others

Name of this ortholog: cysteine/serine-rich nuclear protein
KEGG ortholog K17494
Symbol: CSRNP

[Genes in model organisms]
- Homo sapiens (human): CSRNP1, CSRNP3, CSRNP2
- Mus musculus (house mouse): Csrnp2, Csrnp1, Csrnp3
- Drosophila melanogaster (fruit fly): Axud1
- Caenorhabditis elegans (nematode): C41D11.3
- Rattus norvegicus (rat): Csrnp3, Csrnp2, Csrnp1
- Danio rerio (zebrafish): csrnp2, csrnp3, csrnp1b, csrnp1a

[References]
- Espina J et al. csrnp1a is necessary for the development of primitive hematopoiesis progenitors in zebrafish. PLoS One 8:e53858 (2013) doi:10.1371/journal.pone.0053858
- Gingras S et al. Characterization of a family of novel cysteine- serine-rich nuclear proteins (CSRNP). PLoS One 2:e808 (2007) doi:10.1371/journal.pone.0000808
- Ishiguro H et al. Identification of AXUD1, a novel human gene induced by AXIN1 and its reduced expression in human carcinomas of the lung, liver, colon and kidney. Oncogene 20:5062-6 (2001) doi:10.1038/sj.onc.1204603
